phosphatidylinositol dimannoside acyltransferase
Rhea reaction RHEA:52436

Enzyme classification: EC 2.3.1.265, phosphatidylinositol dimannoside acyltransferase
Equation: a 2,6-O-bis(alpha-D-mannopyranosyl)-1-phosphatidyl-1D-myo-inositol + an acyl-CoA = a 2-O-(alpha-D-mannosyl)-6-O-(6-O-acyl-alpha-D-mannosyl)-1-phosphatidyl-1D-myo-inositol + CoA
Participants:
- a 2,6-O-bis(alpha-D-mannopyranosyl)-1-phosphatidyl-1D-myo-inositol [2,6-O-bis(α-D-mannopyranosyl)-1-phosphatidyl-1D-myo-inositol(1−)]: CHEBI:136624; formula C23H36O23PR2, charge -1; SMILES *C(=O)OC[C@H](COP(=O)([O-])O[C@@H]1[C@H](O[C@H]2O[C@H](CO)[C@@H](O)[C@H](O)[C@@H]2O)[C@H](O)[C@@H](O)[C@H](O)[C@H]1O[C@H]1O[C@H](CO)[C@@H](O)[C@H](O)[C@@H]1O)OC(*)=O
- an acyl-CoA [acyl-CoA(4−)]: CHEBI:58342; formula C22H31N7O17P3SR, charge -4; SMILES [1*]C(=O)SCCNC(=O)CCNC(=O)[C@H](O)C(C)(C)COP(=O)([O-])OP(=O)([O-])OC[C@H]1O[C@@H](n2cnc3c(N)ncnc32)[C@H](O)[C@@H]1OP(=O)([O-])[O-]
- a 2-O-(alpha-D-mannosyl)-6-O-(6-O-acyl-alpha-D-mannosyl)-1-phosphatidyl-1D-myo-inositol [2-O-(α-D-mannopyranosyl)-6-O-(6-acyl-α-D-mannopyranosyl)-1-phosphatidyl-1D-myo-inositol(1−)]: CHEBI:136625; formula C24H35O24PR3, charge -1; SMILES *C(=O)OC[C@H](COP(=O)([O-])O[C@@H]1[C@H](O[C@H]2O[C@H](COC(*)=O)[C@@H](O)[C@H](O)[C@@H]2O)[C@H](O)[C@@H](O)[C@H](O)[C@H]1O[C@H]1O[C@H](CO)[C@@H](O)[C@H](O)[C@@H]1O)OC(*)=O
- CoA [coenzyme A(4−)]: CHEBI:57287; formula C21H32N7O16P3S, charge -4; SMILES CC(C)(COP(=O)([O-])OP(=O)([O-])OC[C@H]1O[C@@H](n2cnc3c(N)ncnc32)[C@H](O)[C@@H]1OP(=O)([O-])[O-])[C@@H](O)C(=O)NCCC(=O)NCCS
Reaction SMILES (left to right): *C(=O)OC[C@H](COP(=O)([O-])O[C@@H]1[C@H](O[C@H]2O[C@H](CO)[C@@H](O)[C@H](O)[C@@H]2O)[C@H](O)[C@@H](O)[C@H](O)[C@H]1O[C@H]1O[C@H](CO)[C@@H](O)[C@H](O)[C@@H]1O)OC(*)=O.[1*]C(=O)SCCNC(=O)CCNC(=O)[C@H](O)C(C)(C)COP(=O)([O-])OP(=O)([O-])OC[C@H]1O[C@@H](N2C=NC3=C2N=CN=C3N)[C@H](O)[C@@H]1OP(=O)([O-])[O-]>>*C(=O)OC[C@H](COP(=O)([O-])O[C@@H]1[C@H](O[C@H]2O[C@H](COC(*)=O)[C@@H](O)[C@H](O)[C@@H]2O)[C@H](O)[C@@H](O)[C@H](O)[C@H]1O[C@H]1O[C@H](CO)[C@@H](O)[C@H](O)[C@@H]1O)OC(*)=O.CC(C)(COP(=O)([O-])OP(=O)([O-])OC[C@H]1O[C@@H](N2C=NC3=C2N=CN=C3N)[C@H](O)[C@@H]1OP(=O)([O-])[O-])[C@@H](O)C(=O)NCCC(=O)NCCS
Status: approved, chemically balanced.
Cross-references: MetaCyc RXN-18609

Enzymes curated in Swiss-Prot (3 proteins, 3 organisms):
- Mycolicibacterium smegmatis (strain ATCC 700084 / mc(2)155) (Mycobacterium smegmatis): patA, Phosphatidylinositol mannoside acyltransferase (A0QWG5; experimental; PMID:24810911)
- Mycobacterium tuberculosis (strain ATCC 25618 / H37Rv): patA, Phosphatidylinositol mannoside acyltransferase (P9WMB5; by similarity)
- Mycobacterium tuberculosis (strain CDC 1551 / Oshkosh): patA, Phosphatidylinositol mannoside acyltransferase (P9WMB4; by similarity)

Literature: PMID:12851411, PMID:24810911
